Actl6a (MGI:MGI:1861453)
GO-CAM causal activity model. Organism: Mus musculus.

Annotated activities:
- Actl6a has chromatin binding [PMID 9845365]
- Actl6a acts causally upstream of or within chromatin remodeling [PMID 9845365]
- Actl6a acts causally upstream of or within blastocyst formation [PMID 27869233]
Other statements:
- Actl6a (located in nucleus) [PMID 12437990]
- Actl6a (part of SWI/SNF superfamily-type complex (part of head)) [PMID 24335282]
- Actl6a (part of SWI/SNF superfamily-type complex (part of trunk)) [PMID 24335282]
- Actl6a (part of npBAF complex) [PMID 23785148]